Pathway figure: Cellular response to stress via O-GlcNAc-dependent epigenetic regulation
Paper: O-GlcNAc: Regulator of Signaling and Epigenetics Linked to X-linked Intellectual Disability. Daniel Konzman, et al. Front Genet. 2020;11:605263. PMC7719714, F1
Candidate Homo sapiens genes, from OCR of the figure and alias matching: OGT, OGA, PHC3, TRIM28, H2AX, EZH2, ME3

Caption: Cellular response to stress via O-GlcNAc-dependent epigenetic regulation. The hexosamine biosynthetic pathway incorporates nutrients and intermediate metabolites to form the nucleotide sugar UDP-GlcNAc. The O-GlcNAc Transferase (OGT) utilizes this nucleotide sugar as the sugar donor to modify diverse nucleocytoplasmic proteins including transcription factors, chromatin modifiers, and histones. This modification can be removed by O-GlcNAcase (OGA), whose levels are also implicated in regulation of gene expression. The process of O-GlcNAc cycling enables the cell to sense and integrate nutrient and signaling information and respond to extracellular stressors. O-GlcNAc influences histone modifications through the interactions of OGT with the Polycomb complex and SET1/COMPASS, OGA’s interactions with the trithorax complex, and direct O-GlcNAcylation of histones. OGT associates with TRIM28 to induce DNA methylation-dependent repression, and OGT is also involved in demethylation of DNA through the TET proteins. O-GlcNAc influences transcription by modification of transcription factors and the C-terminal domain of RNA Polymerase II. O-GlcNAc is also involved in the DNA damage response.
